Pathway figure: Scheme of the anatomical and functional pathway regulating the reinforcement of DA signaling in obese mice
Paper: Orexin-A/Hypocretin-1 Controls the VTA-NAc Mesolimbic Pathway via Endocannabinoid-Mediated Disinhibition of Dopaminergic Neurons in Obese Mice. Lea Tunisi, et al. Front Synaptic Neurosci. 2021;13:622405. PMC7890184, F7

Caption: Scheme of the anatomical and functional pathway regulating the reinforcement of DA signaling in obese mice. (A) A Functional cross-talk between OX-A and 2-AG occurs in the DA neurons of the VTA. (B) OX-A and DA interplay at LH-VTA-NAc neuronal circuitry. (C) Scheme of the DA-mediated D2R desensitization by phosphorylation of G protein receptor kinase-2 (GRK-2) and β-arrestin2 signaling in the NAc, culminating in the internalization of the D2R receptor in endosomes.
